MNXR99854: Glycerol-3-phosphate acyltransferase (C12:0)

Reaction: 1-dodecanoyl-sn-glycerol 3-phosphate (MNXM1103432) + acyl carrier protein = sn-glycerol 3-phosphate (MNXM66) + Dodecanoyl-[acyl-carrier protein] (MNXM726234)
Not balanced or not checked.
Compounds:
- 1-dodecanoyl-sn-glycerol 3-phosphate (MNXM1103432; chebi:72682), C15H29O7P, charge -2, SMILES CCCCCCCCCCCC(=O)OC[C@@H](O)COP(=O)([O-])[O-]
- acyl carrier protein (named as in the source reaction)
- sn-glycerol 3-phosphate (MNXM66; chebi:57597), C3H7O6P, charge -2, SMILES O=P([O-])([O-])OC[C@H](O)CO
- Dodecanoyl-[acyl-carrier protein] (MNXM726234; keggC:C05223), C12H23OS*, charge 0, SMILES [*]SC(=O)CCCCCCCCCCC
EC numbers: 2.3.1.15 (glycerol-3-phosphate 1-O-acyltransferase)

The same reaction in each source database:
- BiGG G3PAT120 (Glycerol-3-phosphate acyltransferase (C12:0)): 1-dodecanoyl-sn-glycerol 3-phosphate + Acyl carrier protein = Dodecanoyl-ACP (n-C12:0ACP) + Glycerol 3-phosphate
